# ELN-FBLN5-FBN1 complex

Organism: Homo sapiens
Source: CORUM
Cell line: HEK 293 cells
Purification: molecular sieving; pull down
Reference: PMID 17255108

Fibulins 2 and Fibulin 5 can act as adaptors between Fibrillin-1 and (Tropo-) elastin.

Subunits (3):
- ELN (elastin): Elastin
- FBLN5 (fibulin 5): Fibulin-5
- FBN1 (fibrillin 1): Fibrillin-1

Functions: microfibril binding
